Curated chemical-gene interactions, Comparative Toxicogenomics Database
Organism: Mus musculus

Interactions in context:
- the compound inhibits the reaction [Cyclophosphamide results in decreased expression of AMH protein] (PMID 39079574)
- the compound inhibits the reaction [Cyclophosphamide results in increased expression of BAX protein] (PMID 39079574)
- the compound inhibits the reaction [Cyclophosphamide results in increased expression of BCL2 protein] (PMID 39079574)

Effects on cell and tissue processes:
- the compound inhibits the reaction [Cyclophosphamide results in increased apoptotic process], in Testis (PMID 39079574)
- the compound inhibits the reaction [Cyclophosphamide results in decreased fertilization], in Oocytes (PMID 39079574)
- the compound inhibits the reaction [Cyclophosphamide results in decreased spermatogenesis], in Epididymis (PMID 39079574)
- the compound inhibits the reaction [[Cyclophosphamide affects testosterone biosynthetic process] which results in decreased abundance of Testosterone], in Testis (PMID 39079574)

Compound: Mots-C peptide, mouse (MeSH C000722691)
